Organism: Homo sapiens
Source: miRTarBase
Content: experimentally tested microRNA to target interactions; genes are those of the organism named

Weak evidence from HITS-CLIP, PMID 19536157 (4):
- RYBP (RING1 and YY1 binding protein)
- SDAD1 (SDA1 domain containing 1)
- SETD7 (SET domain containing 7, histone lysine methyltransferase)
- ZBTB37 (zinc finger and BTB domain containing 37)

Weak evidence from HITS-CLIP, PMID 23313552 (5):
- MKI67 (marker of proliferation Ki-67)
- ITGB8 (integrin subunit beta 8)
- PCGF5 (polycomb group ring finger 5)
- AQP3 (aquaporin 3 (Gill blood group))
- SLC43A3 (solute carrier family 43 member 3)

Weak evidence from HITS-CLIP, PMID 23706177 (1):
MTHFD1

Weak evidence from HITS-CLIP, PMID 23824327 (7):
PLEKHG7 PRKG2 LYRM2 CTCFL EBNA1BP2 KDM5A CLDN16

Weak evidence from HITS-CLIP, PMID 24906430 (1):
SMIM15

Weak evidence from HITS-CLIP, PMID 27418678 (3):
AKAP11, ZNF395, MYO18A

Weak evidence from PAR-CLIP, PMID 20371350 (31):
SLC67A2 ZNF724 VDAC2 PLAGL2 BACH1 ZBTB43 NHS MSANTD4 KIF3A MAP2K1 CLDN12 COMMD3-BMI1 THRAP3 KIAA1586 GRPEL2 CBX3 PRRC1 TNIP2 BBS10 TBC1D13 BMI1 MPZL1 FOXK1 HSP90AA1 RAB8B
ZWINT LEPROT KHSRP YAP1 RCC2 CCDC80

Weak evidence from PAR-CLIP, PMID 21572407 (51):
- ABHD5 (abhydrolase domain containing 5, lysophosphatidic acid acyltransferase)
- ACSM2B (acyl-CoA synthetase medium chain family member 2B)
- ANGPTL3 (angiopoietin like 3)
- ATP5MC3 (ATP synthase membrane subunit c locus 3)
- CHEK2 (checkpoint kinase 2)
- CRNKL1 (crooked neck pre-mRNA splicing factor 1)
- DR1 (down-regulator of transcription 1)
- ENPP5 (ectonucleotide pyrophosphatase/phosphodiesterase family member 5)
- ESYT1 (extended synaptotagmin 1)
- FAM135A (family with sequence similarity 135 member A)
- FAM53C (family with sequence similarity 53 member C)
- FOXN2 (forkhead box N2)
- G3BP1 (G3BP stress granule assembly factor 1)
- GIMAP4 (GTPase, IMAP family member 4)
- GPC4 (glypican 4)
- GPR27 (G protein-coupled receptor 27)
- H2BC5 (H2B clustered histone 5)
- HMGN2 (high mobility group nucleosomal binding domain 2)
- HOXA13 (homeobox A13)
- HPRT1 (hypoxanthine phosphoribosyltransferase 1)
- KATNAL1 (katanin catalytic subunit A1 like 1)
- KLF7 (KLF transcription factor 7)
- KLHL28 (kelch like family member 28)
- KLRC3 (killer cell lectin like receptor C3)
- KPNA1 (karyopherin subunit alpha 1)
- LIPA (lipase A, lysosomal acid type)
- MAP2K4 (mitogen-activated protein kinase kinase 4)
- METTL8 (methyltransferase 8, tRNA N3-cytidine)
- MKLN1 (muskelin 1)
- PARP15 (poly(ADP-ribose) polymerase family member 15)
- PCMTD1 (protein-L-isoaspartate (D-aspartate) O-methyltransferase domain containing 1)
- PDE12 (phosphodiesterase 12)
- PEX7 (peroxisomal biogenesis factor 7)
- PRELID1 (PRELI domain containing 1)
- PTBP1 (polypyrimidine tract binding protein 1)
- PTP4A1 (protein tyrosine phosphatase 4A1)
- RGPD4 (RANBP2 like and GRIP domain containing 4)
- RPL7L1 (ribosomal protein L7 like 1)
- SH3BGRL (SH3 domain binding glutamate rich protein like)
- SIK1 (salt inducible kinase 1)
- SIX4 (SIX homeobox 4)
- SLC35D4 (solute carrier family 35 member D4)
- SLC5A3 (solute carrier family 5 member 3)
- SPC25 (SPC25 component of NDC80 kinetochore complex)
- SPCS3 (signal peptidase complex subunit 3)
- SYNCRIP (synaptotagmin binding cytoplasmic RNA interacting protein)
- UBE2D2 (ubiquitin conjugating enzyme E2 D2)
- UBE2H (ubiquitin conjugating enzyme E2 H)
- WBP4 (WW domain binding protein 4)
- XIAP (X-linked inhibitor of apoptosis)
- XKR9 (XK related 9)

Weak evidence from PAR-CLIP, PMID 22012620 (16):
ARL13B, CCNB1, CSE1L, EFNA5, ETNK1, FRY, GDE1, HMBOX1, IKZF5, PAFAH1B2, PANX1, RAB32, RBM4B, SHISA9, SLC9A4, TMEM41B

Weak evidence from PAR-CLIP, PMID 22100165 (17):
- FEM1C (fem-1 homolog C)
- GTF2H5 (general transcription factor IIH subunit 5)
- MCC (MCC regulator of Wnt signaling pathway)
- MRPS5 (mitochondrial ribosomal protein S5)
- NECTIN3 (nectin cell adhesion molecule 3)
- NEK7 (NIMA related kinase 7)
- PLET1 (placenta expressed transcript 1)
- PRPS1L1 (phosphoribosyl pyrophosphate synthetase 1 like 1)
- PTCHD1 (patched domain containing 1)
- SAMD8 (sterile alpha motif domain containing 8)
- SEM1 (SEM1 26S proteasome subunit)
- TM6SF1 (transmembrane 6 superfamily member 1)
- VLDLR (very low density lipoprotein receptor)
- ZDHHC21 (zDHHC palmitoyltransferase 21)
- ZNF207 (zinc finger protein 207)
- ZNF562 (zinc finger protein 562)
- ZNRF2 (zinc and ring finger 2)

Weak evidence from PAR-CLIP, PMID 22291592 (1):
- ZBTB20 (zinc finger and BTB domain containing 20)

Weak evidence from PAR-CLIP, PMID 23446348 (16):
ACTN4, ANP32B, BRIX1, CYP20A1, DDIT4, GRM5, LRRC55, MTHFD2, NPM3, POLR1B, RSBN1, TM9SF3, TRA2B, YOD1, ZNF154, ZNF711

Weak evidence from PAR-CLIP, PMID 23592263 (20):
CEP120, ALG9, SMAD5, MTMR6, IL6ST, IPMK, PEG10, KLHL11, GTPBP2, PHB2, XRCC6, DDB1, KIF2C, ZBTB38, YWHAE, ERH, FAM3C, ANKEF1, MDFIC, AGO2

Weak evidence from PAR-CLIP, PMID 24398324 (14):
CAPZA1 CDC50B CDK4 CELSR3 CLIP1 INHBA PTBP2 SMG1 SPPL2A SPRYD4 SVOP TRIM37 UBE2D1 USP53

Weak evidence from PAR-CLIP, PMID 26701625 (6):
PPP1R18, SDE2, NACC2, PTPN1, PKD1, UHMK1

Weak evidence from PAR-CLIP, PMID 27292025 (6):
RBMS2, RDH11, ZMPSTE24, TPRA1, CDKL2, CD47

microRNA: hsa-miR-548am-5p
